thymine degradation

Organism: Homo sapiens
Source: HumanCyc (Pathway Commons 12) PWY-6430

General Background Pyrimidines can be catabolized through two different pathways. This pathway and pwy-3982 uracil degradation, in which pyrimidines are reduced to β-amino acids, carbon-dioxide co2 and ammonia ammonia. About This Pathway The reductive pathway of thymine is essentially the same in bacteria and mammalian tissues (PMID 12981074, 13428755). The product of the pathway, cpd-471 (r)-3-amino-2-methylpropanoate, is a non-protein amino acid (PMID 4841987). The stereoisomer of this compound, cpd-466 (s)-3-amino-2-methylpropanoate, is produced via the degradation of val l-valine (see valdeg-pwy valine degradation i). While the (S) isomer is reabsorbed into the plasma, the (R) isomer is eliminated in urine (PMID 4841987, 6945923). The pathway proceeds in three sequential enzymatic steps. The first enzyme is hs06975-monomer dihydropyrimidine dehydrogenase (EC 1.3.1.2), which catalyzes the reversible reduction of both uracil uracil and thymine thymine to di-h-uracil 5,6-dihydrouracil and dihydro-thymine 5,6-dihydrothymine, respectively. The second enzyme, hs07460-monomer dihydropyrimidinase (EC 3.5.2.2) performs reversible hydrolytic ring-opening of di-h-uracil 5,6-dihydrouracil and dihydro-thymine 5,6-dihydrothymine to 3-ureido-propionate 3-ureidopropionate and 3-ureido-isobutyrate 3-ureido-isobutyrate, respectively. Finally, hs01953-monomer β-ureidopropionase (EC 3.5.1.6) catalyzes the irreversible hydrolysis of 3-ureido-propionate 3-ureidopropionate and 3-ureido-isobutyrate 3-ureido-isobutyrate to b-alanine β-alanine and 3-amino-isobutyrate 3-amino-isobutyrate, respectively, in a reaction that produces ammonium and carbon dioxide.
PMID: 16655478, 16656066

Steps in order:

1. thymine + NADPH + H+ → 5,6-dihydrothymine + NADP+
Reaction: NADPH + H+ + thymine → NADP+ + 5,6-dihydrothymine
Location: cytosol
Catalyst: DPD (DPYD) [cytoplasm] (EC 1.3.1.2)
PMID: 14705962
Leads to: step 2

2. 5,6-dihydrothymine + H2O → 3-ureido-isobutyrate + H+
Reaction: H2O + 5,6-dihydrothymine → 3-ureido-isobutyrate + H+
Location: cytosol
Catalyst: CRMP-4 (DPYSL3) | CRMP-2 (DPYSL2) | DHP (DPYS) | CRMP-1 (CRMP1) | CRMP-3 (DPYSL4) | CRAM (DPYSL5) (EC 3.5.2.2)
Where:
  3-ureido-isobutyrate = 3-ureidoisobutyric acid
PMID: 9718352
Leads to: step 3

3. 3-ureido-isobutyrate + H2O + H+ → (R)-3-amino-2-methylpropanoate + ammonia + CO2
Reaction: 3-ureido-isobutyrate + H2O + H+ → ammonia + (R)-3-amino-2-methylpropanoate + CO2
Location: cytosol
Catalyst: BUP-1 (UPB1) (EC 3.5.1.6)
PMID: 11508704

Participating genes (8): CRMP1, DPYD, DPYS, DPYSL2, DPYSL3, DPYSL4, DPYSL5, UPB1